Candidate Homo sapiens genes, from OCR of the figure and alias matching: MMP3, WNT3A, GSK3B, APC, CTNNB1, WNT5B

Caption: MMP3 activates the canonical Wnt signaling pathway by cooperating with Wnt3a or antagonizing Wnt5b function, which is a non-canonical Wnt ligand and inhibitor of Wnt/β-catenin signaling. Biglycan enhances Wnt-induced β-catenin/TCF-mediated transcriptional activity via the LRP6 receptor.
Paper: iTRAQ-Based Quantitative Proteomic Comparison of Early- and Late-Passage Human Dermal Papilla Cell Secretome in Relation to Inducing Hair Follicle Regeneration. Huan Zhang, et al. PLoS One. 2016;11(12):e0167474. PMC5132394, F8
Pathway figure: iTRAQ-Based Quantitative Proteomic Comparison of Early- and Late-Passage Human Dermal Papilla Cell Secretome in Relation to Inducing Hair Follicle Regeneration
